Ligand: 5-HT (made or released through TPH1+SLC18A2)
Organism: Homo sapiens

Receptors in cell-cell communication lists:
- HTR1A (5-hydroxytryptamine receptor 1A): listed by CellPhoneDB v5; Signaling by Serotonin; ligand-receptor
- HTR1B (5-hydroxytryptamine receptor 1B): listed by CellPhoneDB v5; Signaling by Serotonin; ligand-receptor
- HTR1D (5-hydroxytryptamine receptor 1D): listed by CellPhoneDB v5; Signaling by Serotonin; ligand-receptor
- HTR1E (5-hydroxytryptamine receptor 1E): listed by CellPhoneDB v5; Signaling by Serotonin; ligand-receptor
- HTR1F (5-hydroxytryptamine receptor 1F): listed by CellPhoneDB v5; Signaling by Serotonin; ligand-receptor
- HTR2A (5-hydroxytryptamine receptor 2A): listed by CellPhoneDB v5; Signaling by Serotonin; ligand-receptor
- HTR2B (5-hydroxytryptamine receptor 2B): listed by CellPhoneDB v5; Signaling by Serotonin; ligand-receptor
- HTR2C (5-hydroxytryptamine receptor 2C): listed by CellPhoneDB v5; Signaling by Serotonin; ligand-receptor
- HTR3A+HTR3B+HTR3C+HTR3D+HTR3E: listed by CellPhoneDB v5; Signaling by Serotonin; ligand-receptor
- HTR4 (5-hydroxytryptamine receptor 4): listed by CellPhoneDB v5; Signaling by Serotonin; ligand-receptor
- HTR5A (5-hydroxytryptamine receptor 5A): listed by CellPhoneDB v5; Signaling by Serotonin; ligand-receptor
- HTR6 (5-hydroxytryptamine receptor 6): listed by CellPhoneDB v5; Signaling by Serotonin; ligand-receptor
- HTR7 (5-hydroxytryptamine receptor 7): listed by CellPhoneDB v5; Signaling by Serotonin; ligand-receptor